OR2A14 (olfactory receptor, family 2, subfamily A, member 14)
Signalling relations curated in SPIKE. Organism: Homo sapiens.

Member of: Olfactory receptors-F2 (family)